DNASE1L2 (deoxyribonuclease I-like 2)
Signalling relations curated in SPIKE. Organism: Homo sapiens.

Interacts with: SLK [PMID 17474147]; FYN [PMID 17474147]; MTTP [PMID 17474147]; ABL1 [PMID 17474147]